Regulator: venlafaxine
Type: chemical
Organism: Homo sapiens
Identifier: CHEBI:9943

Targets:
venlafaxine (chemical) down-regulates the activity of SLC6A2 by chemical inhibition. PMID 20378347
venlafaxine (chemical) down-regulates the activity of SLC6A4 by chemical inhibition. PMID 20378347